nitroethane degradation

Organisms with evidence: Fusarium oxysporum
Source: MetaCyc

Reaction steps:
1. nitroethane + oxygen + H2O => acetaldehyde + nitrite + hydrogen peroxide + H+ (EC 1.7.3.1; NITROETHANE-OXIDASE-RXN)
   enzyme: nitroalkane oxidase [Fusarium oxysporum], encoded by NAO (Q8X1D8); cofactors: FAD; activated by 1H-imidazole; inhibited by 3-nitropropanoate (competitive), N-ethylmaleimide, p-chloromercuribenzoate, 5,5'-dithio-bis-2-nitrobenzoate, potassium cyanide, Hg2+

Genes (1): NAO

Identifier: PWY-5355
Pathway class: Degradation/Utilization/Assimilation - Other
Expected taxonomic range: Fungi
References: PMID 15581574, 15582992, 10684620, 9501443, 16682407, 8769086, 1217935, 11214, 22538, 16430210, 16233633, 4145800, 16930, 3667582, 7813473, 12473127

Summary:
Many nitroalkane compounds are used in the chemical industry as intermediate compounds in chemical syntheses. Some of them are toxic or carcinogenic and their biodegradation is of considerable interest. Nitroalkane compounds are also biosynthesized by microorganisms and plants as defense chemicals (in [PMID 1217935, 16682407]). Bacteria, yeasts, fungi and higher plants have been shown to oxidize nitroalkane compounds to their corresponding aldehydes or ketones, and nitrite. Industrially, oxidation of nitroalkanes to less toxic species can be used in bioremediation. Biologically, these oxidations can counter the production of toxic nitroalkanes by other organisms, or protect the producing organism [PMID 16430210].

A nitroalkane degrading enzyme, nitroalkane oxidase, from the fungus Fusarium oxysporum, has been extensively studied and its crystal structure has been determined [PMID 16430210]. This FAD-containing flavoprotein catalyzes the oxidation of primary nitroalkanes to aldehydes, and secondary nitroalkanes to ketones, along with the production of nitrite. Primary nitroalkanes are the best substrates. Its action on nitroethane is shown in this pathway. In contrast to other nitroalkane oxidizing enzymes (see below), this enzyme acts on neutral nitroalkanes rather than nitroalkanes in their anionic (nitronate) form (such as ethylnitronate), and electrons are transferred to oxygen to form hydrogen peroxide (in [PMID 10684620]). The physiological relevance of this enzyme is suggested by its induction upon growth of the organism in media containing nitroethane, and its use of neutral rather than anionic nitroalkanes as substrates. This also suggests that nitroethane is a physiological substrate [PMID 22538], in [PMID 8769086] and reviewed in [PMID 15581574].

Further catabolism of the acetaldehyde product in this organism has not been reported, although it may be metabolized by NADPH-aldehyde reductase/NADP-alcohol dehydrogenase. This enzyme reduces carbonyl compounds to the corresponding alcohols in fungi, yeasts and animals (in [PMID 16233633]). Nitrite may reduced to ammonia by nitrite reductase and used in nitrogen-containing biomolecules [PMID 1217935]. These are indicated by the reaction links.

Another nitroalkane degrading enzyme, nitronate monooxygenase EC 1.13.12.16 (formerly 2-nitropropane dioxygenase EC 1.13.11.32), has been studied in the fungus Neurospora crassa [PMID 9501443, 15582992] and the yeast Cyberlindnera mrakii (previosuly known as Hansenula mrakii) [PMID 11214, 7813473]. Recombinant nitronate monooxygenase (formerly 2-nitropropane dioxygenase) from Pseudomonas aeruginosa has also been produced and its crystal structure determined [PMID 16682407]. Nitronate monooxygenase oxidizes ethylnitronate to acetaldehyde and nitrite (see MetaCyc pathway alkylnitronates degradation). However, this enzyme differs from nitroalkane oxidase in its mechanism, its preference for the anionic form of the substrate, and it does not produce hydrogen peroxide as a product (reviewed in [PMID 15581574]).

Several other flavoenzymes from microorganisms have been shown to oxidize nitroalkanes including: nitroalkane dioxygenase from Streptomyces ansochromogenes [PMID 12473127]; 3-nitropropionate oxidase (EC 1.7.3.5) from Penicillium atrovenetum [PMID 3667582]; and glucose oxidase from Aspergillus niger [PMID 16930]. In mammals, nitroethane oxidation by D-amino acid oxidase from pig kidney has been shown [PMID 4145800]. Unlike nitroalkane oxidase, these enzymes also react with the anionic form of the nitro-containing substrate.
